Decrease, Photosystem II efficiency leads to Decrease, Photosynthesis
Key event relationship 2333, AOP-Wiki
Upstream event: Decrease, Photosystem II efficiency
Downstream event: Decrease, Photosynthesis

Taxa (evidence): Lemna minor (high), Chlamydomonas reinhardtii (high), Pinus sylvestris (high), Arabidopsis thaliana (high)
Life stages: All life stages (high)
Sex: Unspecific (high)

Part of:
- Deposition of ionizing energy leading to population decline via inhibition of photosynthesis (AOP 386)
- Oxygen-evolving complex damage leading to population decline via inhibition of photosynthesis (AOP 389)
- Binding to plastoquinone B site leading to decreased population growth rate via photosystem II inhibition (AOP 567)

Description:
The decrease in photosystem II (PSII) efficiency impairs the effectiveness of light-driven electron transport in thylakoid membranes, thereby limiting the reduction of plastoquinone, weakening proton gradient formation, and consequently reducing ATP and NADPH production. Since these energy carriers are crucial for carbon fixation, diminished PSII efficiency directly leads to reduced photosynthetic rates. This relationship exhibits direct mechanistic causality and has been consistently validated across all photosynthetic oxygen-producing organisms.

Evidence collection:
A systematic literature search will be conducted in Web of Science, Scopus, and PubMed using combinations of terms related to PSII efficiency (e.g., Fv/Fm, ΦPSII, ETR, chlorophyll fluorescence) and photosynthesis (e.g., oxygen evolution, CO₂ fixation, ¹⁴C uptake). Studies will be included if they report paired measurements of PSII performance and photosynthetic rate in oxygenic phototrophs under controlled exposure conditions. Priority will be given to experiments demonstrating temporal or dose-response concordance. Extracted data will include species, exposure details, endpoints, effect magnitude, and methodological quality to support WoE evaluation and potential quantitative linkage.

Weight of evidence:
Strong empirical evidence supports the relationship between decreased PSII efficiency and reduced photosynthesis. Declines in chlorophyll fluorescence parameters (e.g., Fv/Fm) are consistently associated with reduced oxygen evolution and carbon fixation rates in plants and algae (Maxwell and Johnson, 2000; DELIEU and WALKER, 1981). PSII-inhibiting herbicides such as atrazine and terbutryn directly impair electron transport at the D1 protein QB site, leading to decreased photosynthetic performance (Alfonso et al., 1996; Broser et al., 2011). These studies demonstrate mechanistic causality, dose-response concordance, and cross-taxa consistency, providing strong support for this KER.

Biological plausibility:
Biological plausibility was considered as high. Photosystem II (PSII) is the primary site of light-driven charge separation and water oxidation in oxygenic photosynthesis, and its photochemical efficiency governs electron entry into the photosynthetic electron transport chain (Maxwell and Johnson, 2000). Reduced PSII efficiency limits electron transfer from QA to QB, decreasing plastoquinone reduction and proton gradient formation across the thylakoid membrane, thereby constraining ATP and NADPH production (Broser et al., 2011). Because ATP and NADPH drive the Calvin–Benson cycle, impaired PSII function mechanistically results in decreased carbon fixation and overall photosynthetic rate.

Empirical evidence:
The empirical support of this KER is considered high.
Rationale: A substantial body of experimental evidence demonstrates strong incidence, dose, and temporal concordance between decreased Photosystem II (PSII) efficiency and reduced photosynthetic performance across cyanobacteria, algae, aquatic macrophytes, and higher plants. Reductions in chlorophyll fluorescence parameters (e.g., Fv/Fm, ΦPSII) are consistently accompanied by declines in oxygen evolution and carbon fixation, with few inconsistencies reported.
Evidence:
Dose concordance: Increasing concentrations of PSII inhibitors (e.g., diuron, atrazine, terbutryn) cause progressive declines in Fv/Fm and ΦPSII, which are quantitatively paralleled by reductions in oxygen evolution and CO₂ assimilation rates. In controlled experiments, decreases in fluorescence-based PSII efficiency strongly correlate with inhibition of electron transport and reduced photosynthetic activity (Maxwell and Johnson, 2000; Delieu and Walker, 1981).
Incidence concordance: Impaired PSII photochemistry, reflected by altered QA reoxidation kinetics and reduced quantum yield, is consistently associated with diminished photosynthetic oxygen evolution in functional assays across taxa (Sundby et al., 1993; Broser et al., 2011).
Temporal concordance: Reductions in PSII efficiency occur rapidly (minutes to hours) after herbicide exposure or photoinhibitory stress, followed by measurable decreases in carbon fixation and net photosynthesis, supporting upstream–downstream sequence consistency (Macinnis-Ng and Ralph, 2003; Wilkinson et al., 2015).
Genetic/functional concordance: Mutations or damage affecting PSII reaction center components reduce photochemical efficiency and are directly accompanied by decreased photosynthetic capacity, supporting causal linkage between PSII impairment and reduced photosynthesis (Ohad and Hirschberg, 1992; Alfonso et al., 1996).

Uncertainties and inconsistencies:
Some variability exists across species, light regimes, and exposure conditions. PSII efficiency reductions do not always translate proportionally to decreased whole-organism photosynthesis due to compensatory mechanisms, alternative electron pathways, or short-term acclimation. Differences in measurement methods and recovery dynamics may also introduce variability in observed effect magnitude.

Known modulating factors:
Modulating Factor (MF) | MF Specification | Effect(s) on the KER | Reference(s)
Light intensity | Low vs. high irradiance; fluctuating light | High light amplifies PSII photoinhibition and accelerates decline in photosynthesis; low light may partially mask PSII impairment | Maxwell and Johnson, 2000
Temperature | Suboptimal vs. optimal thermal range | Alters membrane fluidity and enzyme kinetics, modifying electron transport and recovery capacity | Sundby et al., 1993
Nutrient status | Nitrogen or iron limitation | Reduces chlorophyll content and D1 repair capacity, strengthening coupling between PSII decline and photosynthesis reduction | Maxwell and Johnson, 2000
Species-specific traits | NPQ capacity, cyclic electron flow, antenna size | Enhanced photoprotective mechanisms buffer translation of PSII impairment into reduced photosynthesis | Maxwell and Johnson, 2000
Exposure duration | Acute vs. chronic exposure | Short-term inhibition may be reversible; prolonged exposure leads to sustained reduction in photosynthesis | Macinnis-Ng and Ralph, 2003

Quantitative understanding:
The quantitative understanding is high. PSII efficiency endpoints consistently show equal or greater sensitivity than whole-photosynthesis measurements, reflecting upstream positioning in the pathway. In Rhodomonas salina, the EC₅₀ for PSII photoinhibition (ΔF/Fm′) was 1.71 µg/L diuron, compared to 6.27 µg/L for growth (Thomas et al., 2020). Oxygen evolution in Synechococcus elongatus was inhibited by 50% at 20 µg/L diuron and 65 µg/L atrazine (Jones et al., 2003). Regulatory assessments report similar EC₅₀ values for atrazine based on fluorescence (232 µg/L) and oxygen evolution (222 µg/L), demonstrating quantitative concordance (USEPA, n.d.).

Response-response relationship:
A strong response–response relationship exists between PSII efficiency and photosynthetic. Declines in Fv/Fm or ΦPSII correlate proportionally with reductions in electron transport, oxygen evolution, and CO₂ fixation. This quantitative alignment supports a mechanistically consistent, predictive linkage between upstream photochemical impairment and downstream photosynthetic performance.

Time scale:
The time-scale of this KER is rapid and sequential. Decreases in PSII efficiency typically occur within minutes to hours following exposure to PSII inhibitors or photoinhibitory stress. Reductions in oxygen evolution and carbon fixation follow shortly thereafter, while longer-term decreases in growth emerge under sustained exposure conditions.

Feedback loops:
PSII impairment activates feedback mechanisms such as increased non-photochemical quenching (NPQ) and cyclic electron flow, which transiently compensate for reduced photochemical efficiency (Maxwell and Johnson, 2000). However, sustained PSII inhibition enhances reactive oxygen species (ROS) formation, leading to oxidative damage of the D1 protein and amplifying photosynthetic decline through feedforward stress pathways (Sundby, Chow and Anderson, 1993; Alfonso et al., 1996).

Taxonomic applicability:
Taxonomic applicability:
This KER applies to all oxygenic photosynthetic taxa possessing Photosystem II (PSII), including cyanobacteria, chlorophytes (green algae), diatoms, macrophytes (e.g., Lemna spp.), seagrasses, and higher terrestrial plants. The mechanistic linkage is conserved because PSII structure and electron transport function are highly evolutionarily conserved across these groups.
Sex applicability:
Not sex-specific. Photosynthesis is not sexually dimorphic; therefore, the KER is applicable to both male and female individuals in dioecious plant species, as well as hermaphroditic or clonal organisms.
Life-stage applicability:
Applicable across all photosynthetically active life stages, including vegetative growth stages, juvenile and adult plants, and algal exponential growth phases. Sensitivity may vary with developmental stage due to differences in chloroplast density, metabolic demand, and repair capacity, but the mechanistic relationship remains consistent.
Chemical applicability:
Most relevant for PSII-targeting chemicals (e.g., triazines, phenylureas, triazinones) and stressors causing photoinhibition, oxidative damage to D1 protein, or disruption of thylakoid electron transport.
Environmental applicability:
Relevant under light-exposed conditions in freshwater, marine, and terrestrial ecosystems. The linkage may be modulated by irradiance, temperature, and nutrient status.

References:
Alfonso, M., Pueyo, J.J., Gaddour, K., Etienne, A.-L., Kirilovsky, D. and Picorel, R., 1996. Induced new mutation of D1 serine-268 in soybean photosynthetic cell cultures produced atrazine resistance, increased stability of S2QB⁻ and S3QB⁻ states, and increased sensitivity to light stress. Plant Physiology, 112(4), pp.1499–1508.
Broser, M., Glöckner, C., Gabdulkhakov, A., Guskov, A., Buchta, J., Kern, J., Müh, F., Dau, H., Saenger, W. and Zouni, A., 2011. Structural basis of cyanobacterial Photosystem II inhibition by the herbicide terbutryn. Journal of Biological Chemistry, 286(18), pp.15964–15972.
Delieu, T. and Walker, D.A., 1981. Polarographic measurement of photosynthetic oxygen evolution by leaf discs. New Phytologist, 89(2), pp.165–178.
Macinnis-Ng, C.M.O. and Ralph, P.J., 2003. Short-term response and recovery of the seagrass Zostera capricorni to the herbicide diuron. Marine Environmental Research, 55(2), pp.153–166.
Maxwell, K. and Johnson, G.N., 2000. Chlorophyll fluorescence—A practical guide. Journal of Experimental Botany, 51(345), pp.659–668.
Ohad, N. and Hirschberg, J., 1992. Mutations in the D1 protein of photosystem II affect herbicide binding and electron transport properties. Plant Cell, 4(3), pp.273–282.
Sundby, C., Chow, W.S. and Anderson, J.M., 1993. Effects on Photosystem II function, photoinhibition, and herbicide binding caused by mutation of the D1 protein. Photosynthesis Research, 36(2), pp.123–135.
Wilkinson, A.D., Collier, C.J., Flores, F. and Ralph, P.J., 2015. Assessing the toxicity of herbicides to tropical seagrasses using chlorophyll fluorescence. Marine Pollution Bulletin, 95(2), pp.449–455.
Jones, R.J., Muller, J., Haynes, D. and Schreiber, U., 2003. Effects of herbicides diuron and atrazine on corals of the Great Barrier Reef, Australia. Marine Ecology Progress Series, 251, pp.153–167.
Thomas, M.C. et al., 2020. Toxicity of ten herbicides to the tropical marine microalgae Rhodomonas salina. Scientific Reports, 10, Article 7521.
U.S. Environmental Protection Agency (EPA), n.d. Ambient Aquatic Life Water Quality Criteria for Atrazine